Regulator: TDG (thymine DNA glycosylase)
Species: Homo sapiens
Database: CollecTRI2
Regulator class: transcription cofactor
Content: signed links from curated resources and from text mining of abstracts (ExTRI2); counts in brackets are statements of an increase or a decrease

Activated targets (17):
- GLUL (glutamate-ammonia ligase): ExTRI2; PMID 26603296
- FAS (Fas cell surface death receptor): ExTRI2; PMID 26544625
- MIR215 (microRNA 215): ExTRI2; PMID 32637580
- IL10 (interleukin 10): ExTRI2 (2 up, 0 down); PMID 31835539
- NEIL1 (nei like DNA glycosylase 1): ExTRI2; PMID 28827588
- CREBBP (CREB binding lysine acetyltransferase): ExTRI2 (2 up, 0 down); PMID 11864601, 17060459
- CDKN2B (cyclin dependent kinase inhibitor 2B): ExTRI2; PMID 22560925
- EPB41L3 (erythrocyte membrane protein band 4.1 like 3): ExTRI2; PMID 25830725
- CTNNB1 (catenin beta 1): ExTRI2 (3 up, 0 down); PMID 24748645
- LINC00467 (long independently transcribed non-coding RNA 467): ExTRI2; PMID 32796958
- ABL1 (ABL proto-oncogene 1, non-receptor tyrosine kinase): ExTRI2; PMID 37224078
- AREG (amphiregulin): ExTRI2; PMID 28733611
- ESR1 (estrogen receptor 1): ExTRI2; PMID 19652917
- STAT3 (signal transducer and activator of transcription 3): ExTRI2; PMID 33029541
- IFNK (interferon kappa): ExTRI2; PMID 29437968
- HIC1 (HIC ZBTB transcriptional repressor 1): ExTRI2; PMID 28538185
- EREG (epiregulin): ExTRI2; PMID 28733611

Repressed targets (7):
- NKX2-1 (NK2 homeobox 1): ExTRI2; PMID 11438542
- APC (APC regulator of Wnt signaling pathway): ExTRI2; PMID 29163805
- MYLK (myosin light chain kinase): ExTRI2; PMID 18945672
- MYOCD (myocardin): ExTRI2 (0 up, 2 down); PMID 31518169, 18945672
- EGFR (epidermal growth factor receptor): ExTRI2 (0 up, 2 down); PMID 28720682
- MYH11 (myosin heavy chain 11): ExTRI2; PMID 18945672
- PCNA (proliferating cell nuclear antigen): ExTRI2; PMID 37549641

Targets with no sign in the literature, given a positive sign by the database's default rules (19):
- CDKN2A (cyclin dependent kinase inhibitor 2A): ExTRI2; PMID 25945745
- CYP1A1 (cytochrome P450 family 1 subfamily A member 1): ExTRI2; PMID 27713569
- DNMT3A (DNA methyltransferase 3 alpha): ExTRI2; PMID 33172892
- FOXA1 (forkhead box A1): ExTRI2; PMID 25945745
- HOXD8 (homeobox D8): ExTRI2; PMID 25945745
- MMP9 (matrix metallopeptidase 9): ExTRI2; PMID 31653825, 29244109
- NOS2 (nitric oxide synthase 2): ExTRI2; PMID 24008769
- NR0B2 (nuclear receptor subfamily 0 group B member 2): ExTRI2; PMID 32268085, 32944627
- NR1H4 (nuclear receptor subfamily 1 group H member 4): ExTRI2; PMID 32268085, 32944627
- POU5F1 (POU class 5 homeobox 1): ExTRI2; PMID 25945745
- SGK1 (serum/glucocorticoid regulated kinase 1): ExTRI2; PMID 26646795
- SOX17 (SRY-box transcription factor 17): ExTRI2; PMID 25945745
- SOX2 (SRY-box transcription factor 2): ExTRI2; PMID 25945745
- SREBF1 (sterol regulatory element binding transcription factor 1): ExTRI2; PMID 32728616
- TCF20 (transcription factor 20): ExTRI2; PMID 32510763
- TCF21 (transcription factor 21): ExTRI2; PMID 25087872
- TCF4 (transcription factor 4): ExTRI2; PMID 32510763
- TIMP2 (TIMP metallopeptidase inhibitor 2): ExTRI2; PMID 35414793
- TP53 (tumor protein p53): ExTRI2; PMID 37506700
